Possible Homo sapiens genes, matched automatically to the figure's text: GABPA, NFE2L2, NFE2L3, ACSL4, GPX4, HMOX1, GCLC, GCA, GMCL1, GMCL2, RPE

Caption: ((Schematic illustration of FB-NPs delivering farrerol to activate Nrf2 pathway and inhibit RGC degeneration.))
Paper: Bilirubin-polymer nanocarriers enable targeted farrerol delivery for glaucoma neuroprotection via Nrf2-mediated ferroptosis/apoptosis inhibition. Jing Wang, et al. Mater Today Bio. 2025 Dec;35(NA). PMC12489836, S1
Pathway figure: ((Schematic illustration of FB-NPs delivering farrerol to activate Nrf2 pathway and inhibit RGC degeneration
